GPR61 (G protein-coupled receptor 61)
Signalling relations curated in SPIKE. Organism: Homo sapiens.

Member of: Rhodopsin-alpha (family)